pyrrolo(2,1-c)(1,4)benzodiazepine
Homo sapiens, Comparative Toxicogenomics Database, MeSH C438462

Interactions in context:
- [naphthalene binds to pyrrolo(2,1-c)(1,4)benzodiazepine] which results in increased expression of CASP9 protein (PMID 21732540)
- pyrrolo(2,1-c)(1,4)benzodiazepine analog binds to and results in decreased activity of LIG1 protein (PMID 26079053)
- [naphthalene binds to pyrrolo(2,1-c)(1,4)benzodiazepine] which results in increased expression of TP53 protein (PMID 21732540)

Effects on cell and tissue processes:
- pyrrolo(2,1-c)(1,4)benzodiazepine analog results in increased positive regulation of apoptotic process, in Colon, Cell Line, Tumor (PMID 26079053)
- pyrrolo(2,1-c)(1,4)benzodiazepine analog results in increased positive regulation of apoptotic process, in Hep G2 Cells (PMID 26079053)
- pyrrolo(2,1-c)(1,4)benzodiazepine analog results in decreased positive regulation of cell migration, in Colon, Cell Line, Tumor (PMID 26079053)
- pyrrolo(2,1-c)(1,4)benzodiazepine analog results in decreased positive regulation of cell migration, in Hep G2 Cells (PMID 26079053)
- pyrrolo(2,1-c)(1,4)benzodiazepine analog results in decreased positive regulation of cell population proliferation, in Colon, Cell Line, Tumor (PMID 26079053)
- pyrrolo(2,1-c)(1,4)benzodiazepine analog results in decreased positive regulation of cell population proliferation, in Hep G2 Cells (PMID 26079053)
